molybdenum cofactor sulfulylation (eukaryotes) (MetaCyc pathway; reactions matched in BKMS-react)

- molybdenum cofactor sulfurtransferase (EC 2.8.1.9) [Homo sapiens MOCOS; Mus musculus Mocos; Arabidopsis thaliana ABA3]: MoO3-molybdopterin cofactor + L-cysteine + reduced two electron carrier = Mo(O)2(S)-molybdopterin cofactor + L-alanine + H2O + oxidized electron carrier
   note: Note: this reaction, as defined by the enzyme commission based on the literature, is unbalanced regarding charge, and indicates that an as yet unknown factor must participate in it.; natural substrates, generic, protein
   ids: MetaCyc RXN-8351
Gene names in square brackets are Swiss-Prot proteins with that EC number.